MNXR133243: deacetoxycephalosporin-C synthase

Reaction: 3-methylbutanoate + CO2 + cephalexin + H2O = ampicillin + 4-methyl-2-oxopentanoate + O2
Mass and charge balanced.
EC numbers: 1.14.20.1 (deacetoxycephalosporin-C synthase)

The same reaction in each source database:
- SABIO-RK 7167: O2 + 4-Methyl-2-oxopentanoate + Ampicillin = H2O + CO2 + Cephalexin + Isovaleric acid
